aflatoxin biosynthetic gene cluster from Aspergillus flavus (MIBiG BGC0000010)

Organism: Aspergillus flavus (NCBI taxon 5059)
Biosynthetic class: PKS
Locus: AY510455.1
Annotation: completeness unknown, quality questionable.

Compounds
- aflatoxin: C17H12O7, 328.0583 Da; SMILES COC1=C2C3=C(C(=O)OCC3)C(=O)OC2=C4C5C=COC5OC4=C1; database ids pubchem:14421

Genes, in cluster order
- AAS90069.1: AflT. predicted role: transport
- AAS90070.1: Nor-1. predicted role: biosynthetic, additional; domain order PKS_KR
- AAS90071.1: HexA. predicted role: biosynthetic, additional; domain order PKS_KS(Iterative-KS) - ACPS
- AAS90085.1: HexB. predicted role: biosynthetic, additional; domain order PKS_AT
- AAS90086.1: AflR
- AAS90072.1: AflJ. predicted role: biosynthetic, additional
- AAS90073.1: AdhA. predicted role: biosynthetic, additional
- AAS90075.1: EstA. predicted role: biosynthetic, additional
- AAS90074.1: NorA. predicted role: biosynthetic, additional
- AAS90076.1: Ver-1. predicted role: biosynthetic, additional; domain order PKS_KR
- AAS90077.1: VerA. predicted role: biosynthetic, additional; domains p450
- AAS90078.1: AvnA. predicted role: biosynthetic, additional; domains p450
- AAS90079.1: VerB. predicted role: biosynthetic, additional; domains p450
- AAS90090.1: AvfA
- AAS90080.1: OmtB. predicted role: biosynthetic, additional
- AAS90087.1: OmtA. predicted role: biosynthetic, additional
- AAS90081.1: OrdA. predicted role: biosynthetic, additional; domains p450
- AAS90088.1: VBS. predicted role: biosynthetic, additional; domains DAO
- AAS90082.1: CypX. predicted role: biosynthetic, additional; domains p450
- AAS90083.1: MoxY. predicted role: other
- AAS90084.1: OrdB
- AAS90089.1: HypA

References: PMID 15528514, PMID 27576895